MNXR99337: Beta oxidation of long chain fatty acid

Reaction: NADH (MNXM10) + acetyl-CoA (MNXM1104266) + octadecanoyl-CoA (MNXM1104352) + H(+) (MNXM1) + H2O2 (MNXM732620) = eicosanoyl-CoA (MNXM1103962) + CoA (MNXM727276) + O2 (MNXM735438) + NAD(+) (MNXM8) + H2O (WATER)
Mass and charge balanced.

The same reaction in each source database:
- BiGG FAOXC200180x (Beta oxidation of long chain fatty acid): Acetyl-CoA + Hydrogen peroxide + H+ + Nicotinamide adenine dinucleotide - reduced + Stearoyl-CoA (n-C18:0CoA) = Coenzyme A + H2O H2O + Nicotinamide adenine dinucleotide + O2 O2 + Arachidyl coenzyme A
- VMH FAOXC200180x: Nicotinamide adenine dinucleotide + Coenzyme A + O2 + Water + arachidyl coenzyme A => h + Nicotinamide adenine dinucleotide - reduced + Acetyl-CoA + Hydrogen peroxide + Stearoyl-CoA (n-C18:0CoA)
